Glycolysis in Pyrobaculum islandicum (strain DSM 4184 / JCM 9189 / GEO3)

Class: Carbohydrate degradation

Sub-pathway: D-glyceraldehyde 3-phosphate from glycerone phosphate
Step 1 of 1: Triosephosphate isomerase, gene tpiA (Pisl_1585), UniProt A1RUV7, EC 5.3.1.1
  D-glyceraldehyde 3-phosphate = dihydroxyacetone phosphate [RHEA:18585]
  Location: Cytoplasm
  Function: Involved in the gluconeogenesis. Catalyzes stereospecifically the conversion of dihydroxyacetone phosphate (DHAP) to D-glyceraldehyde-3-phosphate (G3P).
  Evidence for the pathway: by sequence model

Sub-pathway: pyruvate from D-glyceraldehyde 3-phosphate
Step 1 of 5: Glyceraldehyde-3-phosphate dehydrogenase, gene gap (Pisl_1710), UniProt A1RV79, EC 1.2.1.59
  D-glyceraldehyde 3-phosphate + phosphate + NADP(+) = (2R)-3-phospho-glyceroyl phosphate + NADPH + H(+) [RHEA:10296]
  D-glyceraldehyde 3-phosphate + phosphate + NAD(+) = (2R)-3-phospho-glyceroyl phosphate + NADH + H(+) [RHEA:10300]
  Location: Cytoplasm
  Evidence for the pathway: by sequence model
Step 3 of 5: 2,3-bisphosphoglycerate-independent phosphoglycerate mutase, gene apgM (Pisl_1043), UniProt A1RTD5, EC 5.4.2.12
  (2R)-2-phosphoglycerate = (2R)-3-phosphoglycerate [RHEA:15901]
  Evidence for the pathway: by sequence model
